EC 2.3.1.9, acetyl-CoA C-acetyltransferase (SABIO-RK enzyme)
Other names: acetoacetyl-CoA thiolase; acetyl coenzyme A thiolase; acetyl-CoA:acetyl-CoA C-acetyltransferase; beta-acetoacetyl coenzyme A thiolase; 2-methylacetoacetyl-CoA thiolase [misleading]; 3-oxothiolase; acetyl-CoA acetyltransferase; acetyl-CoA:N-acetyltransferase; thiolase II
Class: Transferases > Acyltransferases > Acyltransferases

Reactions measured:
- 2 Acetyl-CoA <-> Coenzyme A + Acetoacetyl-CoA
- Acetyl-CoA + Butanoyl-CoA <-> Coenzyme A + 3-Oxohexanoyl-CoA
- Coenzyme A + Acetoacetyl-S-(11-t-butyldimethylsilyl)pantetheine <-> Acetyl-CoA + Acetyl-S-(11-t-butyldimethylsilyl)pantetheine
- Coenzyme A + Acetoacetyl-S-(11-methoxymethyl)pantetheine <-> Acetyl-CoA + Acetyl-S-(11-methoxymethyl)pantetheine
- Coenzyme A + Acetoacetyl-10-bis-demethylpantetheine 11-pivaloate <-> Acetyl-CoA + Acetyl-10-bis-demethylpantetheine 11-pivaloate
- Coenzyme A + Acetoacetyl-S-homopantetheine 12-pivalate <-> Acetyl-CoA + Acetyl-S-homopantetheine 12-pivalate
- Coenzyme A + Acetoacetyl-S-(D-pantetheine) 11-pivalate <-> Acetyl-CoA + Acetyl-S-(D-pantetheine) 11-pivalate
- Coenzyme A + Acetoacetyl-S-(L-pantetheine) 11-pivalate <-> Acetyl-CoA + Acetyl-S-(L-pantetheine) 11-pivalate
- Coenzyme A + Acetoacetyl-S-pantetheine <-> Acetyl-CoA + Acetyl-S-pantetheine
- H2O + Oleoyl-CoA <-> Coenzyme A + Oleate
- Acetyl-CoA + Propanoyl-CoA <-> Coenzyme A + 2-Methylacetoacetyl-CoA